oxalate degradation VI

Organisms with evidence: Arabidopsis thaliana, Saccharomyces cerevisiae, Escherichia coli str. K-12 substr. MG1655, Oxalobacter formigenes, Moraxella sp., Methylorubrum extorquens AM1, [Candida] boidinii, Methanococcus maripaludis
Source: MetaCyc

Steps:
1. coenzyme A + oxalate + ATP => oxalyl-CoA + diphosphate + AMP (EC 6.2.1.8; OXALATE--COA-LIGASE-RXN)
   enzyme: oxalate--CoA ligase [Arabidopsis thaliana], encoded by AAE3 (At3g48990); cofactors: Mg2+; located in cytosol
   enzyme: oxalate--CoA ligase [Saccharomyces cerevisiae], encoded by AAE3 (YBR222C); cofactors: Mg2+; located in peroxisomal lumen, peroxisomal membrane, peroxisome, cytoplasm
2. oxalyl-CoA + H+ => formyl-CoA + CO2 (EC 4.1.1.8; OXALYL-COA-DECARBOXYLASE-RXN)
   enzyme: oxalyl-CoA decarboxylase [Arabidopsis thaliana], encoded by AT5G17380 (At5g17380)
   enzyme: oxalyl-CoA decarboxylase [Escherichia coli], encoded by oxc (b2373); inhibited by coenzyme A (competitive)
   enzyme: oxalyl-CoA decarboxylase, gene not recorded; cofactors: thiamine diphosphate; inhibited by p-chloromercuriphenylsulfonate, Mg2+
   enzyme: oxalyl-CoA decarboxylase [Oxalobacter formigenes], encoded by oxc (P40149); cofactors: Mg2+, thiamine diphosphate
3. H2O + formyl-CoA => H+ + formate + coenzyme A (EC 3.1.2.10; FORMYL-COA-HYDROLASE-RXN)
   no enzyme is linked to this step in the database
4. formate + NAD+ <=> CO2 + NADH (EC 1.17.1.9; 1.2.1.2-RXN)
   enzyme: NAD-dependent formate dehydrogenase [Moraxella sp.], encoded by fdh (O08375); inhibited by azide, hydrogen cyanide, Ag+, N-ethylmaleimide, Hg2+, 5,5'-dithio-bis-2-nitrobenzoate
   enzyme: formate dehydrogenase, gene not recorded (protein NAD-dependent formate dehydrogenase monomer); cofactors: FMN; inhibited by p-hydroxymercuribenzoate, NADH (competitive), nitrate (competitive), azide (competitive), hydrogen cyanide
   enzyme: NAD-dependent formate dehydrogenase, gene not recorded (protein NAD-dependent formate dehydrogenase subunit); cofactors: bis(guanylyl tungstenpterin) cofactor; activated by Se0; inhibited by EDTA, hydrogen cyanide, hν, oxygen
   enzyme: NAD-dependent formate dehydrogenase [Methylobacterium extorquens], encoded by fdh1A (Q8KTI7) + fdh1B (Q8KTI8); cofactors: bis(guanylyl tungstenpterin) cofactor, an iron-sulfur cluster, FMN; inhibited by azide
   enzyme: formate dehydrogenase [Candida boidinii], encoded by FDH1 (O13437)
   enzyme: NAD-dependent formate dehydrogenase, gene not recorded (protein NAD-dependent formate dehydrogenase α subunit + NAD-dependent formate dehydrogenase β subunit); cofactors: FMN, an iron-sulfur cluster
   enzyme: NAD+-dependent formate dehydrogenase [Methanococcus maripaludis], encoded by fdhB1 (MMP1297) + fdhA1 (MMP1298)
   enzyme: NAD-dependent formate dehydrogenase, gene not recorded (protein NAD-linked formate dehydrogenase δ subunit + NAD-linked formate dehydrogenase γ subunit + NAD-linked formate dehydrogenase β subunit + NAD-linked formate dehydrogenase α subunit); cofactors: bis(guanylyl molybdopterin) cofactor, a flavin, an iron-sulfur cluster; inhibited by chloride, nitrite, NADP+, azide, cyanate
   enzyme: formate dehydrogenase [Arabidopsis thaliana], encoded by FDH1 (At5g14780)

Genes (9): AAE3, AT5G17380, oxc, fdh, fdh1A, fdh1B, FDH1, fdhB1, fdhA1

Identifier: PWY-7985
Pathway class: Oxalate Degradation
Expected taxonomic range: Eukaryota; Bacteria
Key reactions: oxalate--CoA ligase
